N-Acetyl-D-tryptophan (cpd02007) in ModelSEED biochemistry

formula C13H13N2O3, charge -1, mass 245.0; SMILES CC(=O)N[C@H](Cc1c[nH]c2ccccc12)C(=O)[O-]; InChIKey DZTHIGRZJZPRDV-GFCCVEGCSA-M

Synonyms: (2R)-2-acetamido-3-(1H-indol-3-yl)propanoate; DL-acetyl-D-tryptophan; N-acetyl-D-tryptophanate; N-acetyl-D-tryptophanate anion; N-acetyl-D-tryptophanate(1-)

KEGG C03137; MetaCyc N-ACETYL-D-TRYPTOPHAN; ChEBI 57877

Formed in:
- Acetyl-CoA + D-Tryptophan <=> CoA + H+ + N-Acetyl-D-tryptophan (rxn01797, EC 2.3.1.34)
- N-acetyl-L-tryptophan <=> N-Acetyl-D-tryptophan (rxn54893)